Pathway: L-leucine biosynthesis
Organism: Mesorhizobium japonicum (strain LMG 29417 / CECT 9101 / MAFF 303099) (Mesorhizobium loti (strain MAFF 303099))

Class: Amino-acid biosynthesis

Sub-pathway: L-leucine from 3-methyl-2-oxobutanoate
Step 1 of 4: 2-isopropylmalate synthase, gene leuA (mlr2792), UniProt Q98HN3, EC 2.3.3.13
  3-methyl-2-oxobutanoate + acetyl-CoA + H2O = (2S)-2-isopropylmalate + CoA + H(+) [RHEA:21524]
  Cofactors: Mg(2+)
  Location: Cytoplasm
  Evidence for the pathway: by sequence model
Step 2 of 4: 3-isopropylmalate dehydratase large subunit, gene leuC (mll4272), UniProt Q98EF1, EC 4.2.1.33
  (2R,3S)-3-isopropylmalate = (2S)-2-isopropylmalate [RHEA:32287]
  Cofactors: [4Fe-4S] cluster
  Evidence for the pathway: by sequence model
Step 2 of 4: 3-isopropylmalate dehydratase small subunit, gene leuD (mll4408), UniProt Q98E51, EC 4.2.1.33
  (2R,3S)-3-isopropylmalate = (2S)-2-isopropylmalate [RHEA:32287]
  Evidence for the pathway: by sequence model
Step 3 of 4: 3-isopropylmalate dehydrogenase, gene leuB (mll4399), UniProt Q98E57, EC 1.1.1.85
  (2R,3S)-3-isopropylmalate + NAD(+) = 4-methyl-2-oxopentanoate + CO2 + NADH [RHEA:32271]
  Cofactors: Mg(2+), Mn(2+)
  Location: Cytoplasm
  Evidence for the pathway: by sequence model
